SynGO synapse annotation of Kif1b
GO-CAM causal activity model. Organism: Mus musculus.
Rationale: Figure 3: "Examples of localization of KIF1Bβ at postsynaptic sites (co-localization with polymerized F-actin, as revealed by phalloidin staining) are indicated with white arrows (blue and red color merges to purple), while examples of co-localization of KIF1B and synaptophysin (a presynaptic marker) are indicated with yellow arrows (green and red color merges to yellow)". Experimental description: M&M: "Spinal motor neurons and cortical neurons were obtained from E18-19 mice." antibody; "A rabbit polyclonal antibody to synthetic peptide IRSKLSRRCPSQSKY [aa residues 1,756-1,770 in human KIF1Bβ (NM015074)] was custom-made and affinity-purified by Peptide Speciality Laboratories, Germany. It was used at a dilution of 1:500 for immunoblotting and 1:300 for immunofluorescence (IF)."
Gene products: Kif1b

Annotated activities:
1. activity of Kif1b [PMID 22945799]
   occurs in: presynapse [PMID 22945799]